Organism: Pseudomonas aeruginosa PAO1
Location: Cell inner membrane; Peripheral membrane protein (Potential)
General function: Involved in nucleotide binding
Specific function: Part of the binding-protein-dependent transport system for ferric enterobactin. Probably responsible for energy coupling to the transport system

Pathways:
Biosynthesis of siderophore group nonribosomal peptides (PW000760); ABC transporters (pae02010)

Metabolites:
Adenosine triphosphate; ADP; ferric 2,3-dihydroxybenzoylserine; Ferric enterobactin; Hydrogen ion; Phosphate; Water

Gene Ontology:
Function: adenyl nucleotide binding; adenyl ribonucleotide binding; ATP binding; ATPase activity; binding; catalytic activity; hydrolase activity; hydrolase activity, acting on acid anhydrides; hydrolase activity, acting on acid anhydrides, in phosphorus-containing anhydrides; nucleoside binding; nucleoside-triphosphatase activity; nucleotide binding; purine nucleoside binding; pyrophosphatase activity

Protein: Ferric enterobactin transport ATP-binding protein fepC (fepC, PA4158)